A KEGG ortholog group

This ortholog is protease AXL1.
KEGG ortholog K01422
Symbol: AXL1
EC: 3.4.24.-

Genes in model organisms
  Saccharomyces cerevisiae (budding yeast): AXL1
